# Actinium Ac 225 dotatate (USAN)
KEGG drug D12907

[Properties]
* Formula: C65H86N14O19S2. Ac. H
* Exact mass: 1656.5946
* Mol weight: 1659.5987

[Efficacy]
* Antineoplastic, Radioactive agent

[Targets]
* SSTR2

[Pathways of the targets]
* Neuroactive ligand-receptor interaction (hsa04080)
* Growth hormone synthesis, secretion and action (hsa04935)
* Gastric acid secretion (hsa04971)

[Classification]
* Target-based classification of drugs > G Protein-coupled receptors > Rhodopsin family > Somatostatin > SSTR2

[Cross-references]
* CAS: 2864473-30-1
